Category: Mitotic chromosome;Nucleoplasm
Organism: Homo sapiens
Source: HPA subcellular, additional location

Members (14):
1. BOP1, CCDC137, DENND4A, DNTTIP2, EEF1AKMT3, EMG1, FAM3A, IQGAP3, KRR1, MKI67, PELO, RBM34, RPF2, SURF6